Organism: Homo sapiens

Complexes listed under this subunit:
[this subunit] x2 [PDB; PDB:6sh1, PDB:6thp, PDB:5jmy]

Subunit: MME